Reaction: 2 BCCP-biotin-monomers = BCCP-dimers
Not balanced or not checked.
Compounds:
- BCCP-biotin-monomers (MNXM10778; seedM:cpd22420)
- BCCP-dimers (MNXM8326; seedM:cpd22421)

The same reaction in each source database:
- ModelSEED: 2 BCCP-biotin-monomers = BCCP-dimers

Names: RXN-7101.c

Source identifiers: ModelSEED rxn24246
MetaNetX MNXR176945
